Organism: Homo sapiens

Regulation collected from pathway and interaction resources:
MAP3K14 (Mitogen-activated protein kinase kinase kinase 14) acts on [this gene product] [PhosphoPoint, SPIKE; PMID 14743216, 17145710]
TBK1 (Serine/threonine-protein kinase TBK1) acts on [this gene product] [PhosphoPoint, SPIKE; PMID 14743216, 17145710]
MPHOSPH10 (U3 small nucleolar ribonucleoprotein protein MPP10) activates [this gene product] [SIGNOR; PMID 28813493]
Signalling regulators without a cited paper, each activates [this gene product]: EIF1, EIF1AX, EIF2S2, EIF5, EIF5B, EIF6, RPS6KB1 [Wang]
Binding partners, no direction known: EIF2S1 [HINT, Wang; PMID 32680882, 32883864, 33289941, 35489072, 37802027, 38287194]; RPL19 [HINT, Wang; PMID 33961781, 35271311]; RPS14 [HINT, Wang; PMID 23636399, 25901680, 25957688, 26155016, 27665925, 28723557, 28732596, 29143818, 29401259, 29875412, 31080011, 31160784, 32268098, 32680882, 32687489, 32744497, 32883864, 32908316, 33009412, 33289941, 33908345, 35489072, 35732735, 36259929, 37020024, 37992713, 38227611, 38287194, 38641729]; RPS16 [HINT, Wang; PMID 23636399, 25901680, 25957688, 26155016, 27665925, 28723557, 28732596, 29143818, 29401259, 29875412, 31080011, 31160784, 32268098, 32680882, 32687489, 32744497, 32883864, 32908316, 32995777, 33009412, 33208940, 33289941, 33908345, 34516797, 35271311, 35489072, 35732735, 36259929, 36321656, 36951107, 37020024, 37733586, 37802027, 37992713, 38227611, 38287194, 38641729]; RPS19 [HINT, Wang; PMID 25901680, 28723557, 33961781]; RPS2 [HINT, Wang; PMID 31160784, 33961781]; RPS21 [HINT, Wang; PMID 31160784]; RPS25 [HINT, Wang; PMID 23636399, 25901680, 25957688, 26155016, 27665925, 28723557, 28732596, 29143818, 29401259, 29875412, 31080011, 31160784, 32268098, 32680882, 32687489, 32744497, 32883864, 32908316, 32995777, 33009412, 33208940, 33289941, 33908345, 35489072, 35732735, 36259929, 36321656, 36951107, 37020024, 37733586, 37802027, 37992713, 38227611, 38287194, 38641729]; RPS26 [HINT, Wang; PMID 38641729]; RPS28 [HINT, Wang; PMID 23636399, 25901680, 25957688, 26155016, 27665925, 28723557, 28732596, 29143818, 29401259, 29875412, 31080011, 31160784, 32268098, 32680882, 32687489, 32744497, 32883864, 32908316, 32995777, 33009412, 33208940, 33289941, 33908345, 34516797, 35489072, 35732735, 36259929, 36321656, 36951107, 37020024, 37733586, 37802027, 37992713, 38227611, 38287194, 38641729]; RPS8 [HINT, Wang; PMID 28723557, 33961781]; RPSA [HINT, Wang; PMID 31160784, 33961781]

Intercellular roles and location: ecm, intracellular

Target: RPS5
Identifier: P46782
Protein name: Small ribosomal subunit protein uS7